Caspase 9
Class: enzyme
Family: C14: Caspase
Genes: human CASP9; mouse Casp9; rat Casp9

Ligands:
- Z-LEHD-FMK (inhibitor, inhibition, selective; human; PMID 10807653)
- isatin sulfonamide 34 [PMID: 11384246] (inhibitor, inhibition; pKi 6.9; human; PMID 11384246)